Illustrative model to show the mechanism of circLIFR in HCC
CircLIFR suppresses hepatocellular carcinoma progression by sponging miR-624-5p and inactivating the GSK-3β/β-catenin signaling pathway. Lei Yang, et al. Cell Death Dis. 2022 May;13(5):464. PMC9114368, F8

The illustrative model shows the proposed mechanism by which circLIFR upregulates GSK-3β expression, through sponging miR-624-5p, and further facilitates degradation of β-catenin and inactivates Wnt/β-catenin in HCC cells.

Possible Homo sapiens genes, matched automatically to the figure's text: AGO2, CTNNB1, NDUFA13
